SEED subsystem: Metabolite repair

This SS lists proven "metabolite repair" enzymes, as well as other characterized enzymes, that could potentially be involved in house cleaning functions (even if they have not been formally associated with this area of metabolism yet). In addition, protein families involved in conserved clustering with such enzymes are included in this SS as well (they are labeled "AUX", auxiliary)

"Repair reactions are well known in the case of DNA and their importance does not need to be underlined. A few protein-repair mechanisms are also known (Clarke 2003; Del pi erre et al 2000; Moskovitz 2005; Veiga-da-Cunha et al 2006) and many more remain probably to be identified. Metabolites may also need to be repaired and this may be the role of many putative enzymes with unknown function encoded by the human and other genomes (Galperin et al 2006). Abnormal_ metabolites may be formed through chemical reactions (e.g. the oxidation of nucleotides by reactive oxygen species; the reaction of amines with glucose and other sugars to form Schiff bases and ketoamines) or owing to the imperfection of enzymes. This latter point—the imperfection of enzymes—is probably underestimated..." (Quoted from: Van Schaftingen & Rzem, 2009)

Literature:
From complete genome sequence to 'complete' understanding? Galperin MY Trends in biotechnology 2010 Aug, PMID 20647113
2-Carboxy-D-arabinitol 1-phosphate (CA1P) phosphatase: evidence for a wider role in plant Rubisco regulation. Andralojc PJ The Biochemical journal 2012 Mar 15, PMID 22132794
L: -2-Hydroxyglutaric aciduria, a disorder of metabolite repair. Van Schaftingen E Journal of inherited metabolic disease 2009 Apr, PMID 19020988
House cleaning, a part of good housekeeping. Galperin MY Molecular microbiology 2006 Jan, PMID 16359314